Pathway figure: Mechanisms and regulatory pathways of NEPCa-promoted neighboring PCa chemo-resistance
Paper: Neuroendocrine prostate cancer (NEPCa) increased the neighboring PCa chemo-resistance via altering the PTHrP/p38/Hsp27/androgen receptor (AR)/p21 signals. Yun Cui, et al. Oncogene. 2016 Nov 24;35(47):6065-6076. PMC5198573, F7
Text mining of the figure suggests these Homo sapiens genes: MAPK13, MAPK11, MAPK14, HSPB1, MAPK12, AR

Caption: Mechanisms and regulatory pathways of NEPCa-promoted neighboring PCa chemo-resistance. NEPCa secreted PTHrP can activate p38/MAPK/Hsp27 pathway, then promote AR translocation and upregulate p21.
